a cis,cis-delta5,17-3-oxo-C36:2-[acp] (cpd28425) in ModelSEED biochemistry

formula C50H90N3O10PR2S, charge 0; SMILES *[NH2+][C@@H](COP(=O)([O-])OCC(C)(C)[C@@H](O)C(=O)NCCC(=O)NCCSC(=O)CC(=O)C/C=C\CCCCCCCCCC/C=C\CCCCCCCCCCCCCCCCCC)C(*)=O

Synonyms: cis-cis-D5-17-3-oxo-C36-2-ACPs

MetaCyc cis-cis-D5-17-3-oxo-C36-2-ACPs

Formed in:
- Malonyl-acyl-carrierprotein- + a cis,cis-delta3,15-C34:2-[acp] <=> CO2 + Holo-ACP-Synthases + a cis,cis-delta5,17-3-oxo-C36:2-[acp] (rxn26587, EC 2.3.1.179)
- Malonyl-acyl-carrierprotein- + a cis,cis-delta3,15-C34:2-[acp] <=> CO2 + ACP + a cis,cis-delta5,17-3-oxo-C36:2-[acp] (rxn43878)
Consumed in:
- NADPH + H+ + a cis,cis-delta5,17-3-oxo-C36:2-[acp] <=> NADP + a cis,cis-delta5,17-3-hydroxyC36:2[acp] (rxn26647, EC 1.1.1.100)